MNXR169783: reaction in the MetaNetX namespace

Reaction: AH2 (MNXM1105763) + (5S)-hydroperoxy-(18R)-hydroxy-(6E,8Z,11Z,14Z,16E)-eicosapentaenoate (MNXM162725) = A (MNXM35) + resolvin E2 (MNXM80717) + H2O (WATER)
Not balanced or not checked.
Compounds:
- AH2 (MNXM1105763; chebi:17499), H4*, charge 0, SMILES [H][*]([H])([H])[H]
- (5S)-hydroperoxy-(18R)-hydroxy-(6E,8Z,11Z,14Z,16E)-eicosapentaenoate (MNXM162725; chebi:132218), C20H29O5, charge -1, SMILES CC[C@@H](O)/C=C/C=C\C/C=C\C/C=C\C=C\[C@H](CCCC(=O)[O-])OO
- A (MNXM35; chebi:13193), H4*, charge 0, SMILES [H][*]([H])([H])[H]
- resolvin E2 (MNXM80717; chebi:133368), C20H29O4, charge -1, SMILES CC[C@@H](O)/C=C/C=C\C/C=C\C/C=C\C=C\[C@@H](O)CCCC(=O)[O-]
- H2O (WATER; mnx:WATER), H2O, charge 0, SMILES [H]O[H]

The same reaction in each source database:
- Rhea 52020: (5S)-hydroperoxy-(18R)-hydroxy-(6E,8Z,11Z,14Z,16E)-eicosapentaenoate + AH2 = resolvin E2 + A + H2O
